Pathway: lipopolysaccharide biosynthesis
Organism: Yersinia pestis bv. Antiqua (strain Nepal516)

Class: Bacterial outer membrane biogenesis

Member: Bifunctional polymyxin resistance protein ArnA, gene arnA (YPN_1874), UniProt Q1CIH7, EC 2.1.2.13, 1.1.1.305
  UDP-alpha-D-glucuronate + NAD(+) = UDP-beta-L-threo-pentopyranos-4-ulose + CO2 + NADH [RHEA:24702]
  UDP-4-amino-4-deoxy-beta-L-arabinose + (6R)-10-formyltetrahydrofolate = UDP-4-deoxy-4-formamido-beta-L-arabinose + (6S)-5,6,7,8-tetrahydrofolate + H(+) [RHEA:24706]
  Evidence for the pathway: by sequence model
Member: UDP-4-amino-4-deoxy-L-arabinose--oxoglutarate aminotransferase, gene arnB (YPN_1876), UniProt Q1CIH5, EC 2.6.1.87
  UDP-4-amino-4-deoxy-beta-L-arabinose + 2-oxoglutarate = UDP-beta-L-threo-pentopyranos-4-ulose + L-glutamate [RHEA:24710]
  Cofactors: pyridoxal 5'-phosphate
  Function: Catalyzes the conversion of UDP-4-keto-arabinose (UDP-Ara4O) to UDP-4-amino-4-deoxy-L-arabinose (UDP-L-Ara4N). The modified arabinose is attached to lipid A and is required for resistance to polymyxin and cationic antimicrobial peptides.
  Evidence for the pathway: by sequence model
Member: Undecaprenyl-phosphate 4-deoxy-4-formamido-L-arabinose transferase, gene arnC (YPN_1875), UniProt Q1CIH6, EC 2.4.2.53
  UDP-4-deoxy-4-formamido-beta-L-arabinose + di-trans,octa-cis-undecaprenyl phosphate = 4-deoxy-4-formamido-alpha-L-arabinopyranosyl di-trans,octa-cis-undecaprenyl phosphate + UDP [RHEA:27722]
  Location: Cell inner membrane; Multi-pass membrane protein
  Evidence for the pathway: by sequence model
Member: Probable 4-deoxy-4-formamido-L-arabinose-phosphoundecaprenol deformylase ArnD, gene arnD (YPN_1873), UniProt Q1CIH8, EC 3.5.1.n3
  4-deoxy-4-formamido-alpha-L-arabinopyranosyl di-trans,octa-cis-undecaprenyl phosphate + H2O = 4-amino-4-deoxy-alpha-L-arabinopyranosyl di-trans,octa-cis-undecaprenyl phosphate + formate [RHEA:27734]
  Evidence for the pathway: by sequence model
Member: Probable 4-amino-4-deoxy-L-arabinose-phosphoundecaprenol flippase subunit ArnE, gene arnE (YPN_1871), UniProt Q1CII0
  Location: Cell inner membrane; Multi-pass membrane protein
  Function: Translocates 4-amino-4-deoxy-L-arabinose-phosphoundecaprenol (alpha-L-Ara4N-phosphoundecaprenol) from the cytoplasmic to the periplasmic side of the inner membrane.
  Evidence for the pathway: by sequence model
Member: Probable 4-amino-4-deoxy-L-arabinose-phosphoundecaprenol flippase subunit ArnF, gene arnF (YPN_1870), UniProt Q1CII1
  Location: Cell inner membrane; Multi-pass membrane protein
  Function: Translocates 4-amino-4-deoxy-L-arabinose-phosphoundecaprenol (alpha-L-Ara4N-phosphoundecaprenol) from the cytoplasmic to the periplasmic side of the inner membrane.
  Evidence for the pathway: by sequence model
Member: 2-dehydro-3-deoxyphosphooctonate aldolase, gene kdsA (YPN_1503), UniProt Q1CJJ7, EC 2.5.1.55
  D-arabinose 5-phosphate + phosphoenolpyruvate + H2O = 3-deoxy-alpha-D-manno-2-octulosonate-8-phosphate + phosphate [RHEA:14053]
  Location: Cytoplasm
  Evidence for the pathway: by sequence model
Member: 3-deoxy-manno-octulosonate cytidylyltransferase, gene kdsB (YPN_2577), UniProt Q1CGH5, EC 2.7.7.38
  3-deoxy-alpha-D-manno-oct-2-ulosonate + CTP = CMP-3-deoxy-beta-D-manno-octulosonate + diphosphate [RHEA:23448]
  Location: Cytoplasm
  Evidence for the pathway: by sequence model
